MetaCyc pathway: lyngbyatoxin biosynthesis

5 reactions in ModelSEED biochemistry, ordered through shared intermediates.

1. rxn47279 | unnamed reaction | 2 NADPH + L-Methionine + L-Tryptophan + 3 H+ + L-Valine <=> 2 H2O + 2 NADP + Homocysteine + N-methyl-L-valyl-L-tryptophanol
2. rxn44989 | unnamed reaction | O2 + H+ + 2 Reduced-ferredoxins + N-methyl-L-valyl-L-tryptophanol <=> 2 H2O + 2 Oxidized-ferredoxins + (-)-indolactam V
3. rxn42735 | unnamed reaction | Geranyldiphosphate + (-)-indolactam V => PPi + lyngbyatoxin A
4. rxn41060 | unnamed reaction | NADPH + O2 + H+ + lyngbyatoxin A => H2O + NADP + lyngbyatoxin B
5. rxn43631 | unnamed reaction | NADPH + O2 + H+ + lyngbyatoxin A => H2O + NADP + lyngbyatoxin C

Classes: Secondary Metabolite Biosynthesis